Pseudoecgonyl-CoA
KEGG compound C12450

Properties:
* Formula: C30H49N8O18P3S
* Exact mass: 934.2098
* Mol weight: 934.74

Reactions:
* Pseudoecgonine + ATP + CoA <=> Pseudoecgonyl-CoA + AMP (R06731, EC 6.2.1.-)

Pathways:
* Tropane, piperidine and pyridine alkaloid biosynthesis (map00960)

Classification:
* Lipids > FA  Fatty acyls > FA07 Fatty esters > FA0705 Fatty acyl CoAs
* Phytochemical compounds > Alkaloids > Alkaloids derived from ornithine > Tropane alkaloids

Cross-references:
* PubChem: 582840
* LIPIDMAPS: LMFA07050365
* NIKKAJI: J2.783.623B
